Organism: Pseudoalteromonas translucida (strain TAC 125)

Sub-pathway: AMP from ADP
Step 1 of 1: Adenylate kinase, gene adk (PSHAa1208), UniProt Q3IKQ1, EC 2.7.4.3
  AMP + ATP = 2 ADP [RHEA:12973]
  Location: Cytoplasm
  Evidence for the pathway: by sequence model

Sub-pathway: AMP from adenine
Step 1 of 1: Adenine phosphoribosyltransferase, gene apt (PSHAa1200), UniProt Q3IKN5, EC 2.4.2.7
  AMP + diphosphate = 5-phospho-alpha-D-ribose 1-diphosphate + adenine [RHEA:16609]
  Location: Cytoplasm
  Evidence for the pathway: by sequence model

Pathway: AMP biosynthesis via salvage pathway (purine metabolism) in Pseudoalteromonas translucida (strain TAC 125).
